a 2-acylglycerol (cpd39478) in ModelSEED biochemistry

formula C4H7O4R, charge 0; SMILES *C(=O)OC(CO)CO

Synonyms: 2-monoglycerides

ChEBI 17389

Formed in:
- H2O + a 1,2-diacyl-sn-glycerol <=> Carboxylic acid + a 2-acylglycerol (rxn50163)
- H2O + a 1,2-diacylglycerol <=> a 2-acylglycerol + a carboxylate (rxn50276)
- H2O + a 2,3-diacyl-sn-glycerol <=> Carboxylic acid + a 2-acylglycerol (rxn50818)
Consumed in:
- a 2-acylglycerol + an acyl-CoA <=> CoA + a 1,2-diacylglycerol (rxn49089)
- a 2-acylglycerol + a 1,2-diacyl-sn-glycero-3-phosphocholine <=> a 1,2-diacyl-sn-glycerol + a 1-acyl-sn-glycero-3-phosphocholine (rxn50103)
- a 2-acylglycerol + a 1,2-diacyl-sn-glycero-3-phosphoethanolamine <=> a 1,2-diacyl-sn-glycerol + a 1-acyl-sn-glycero-3-phosphoethanolamine (rxn50104)
- H2O + a 2-acylglycerol <=> Glycerol + a carboxylate (rxn50107)
- a 2-acylglycerol + an acyl-CoA <=> CoA + a 1,2-diacyl-sn-glycerol (rxn50119)
- ATP + a 2-acylglycerol <=> ADP + H+ + 2-Acyl-sn-glycerol 3-phosphate (rxn51075)
- a 2-acylglycerol + a 1,2-diacyl-sn-glycero-3-phosphocholine <=> a 1-acyl-sn-glycero-3-phosphocholine + a 2,3-diacyl-sn-glycerol (rxn51082)
- a 2-acylglycerol + a 1,2-diacyl-sn-glycero-3-phosphoethanolamine <=> a 1-acyl-sn-glycero-3-phosphoethanolamine + a 2,3-diacyl-sn-glycerol (rxn51083)
- H2O + a 2-acylglycerol <=> Carboxylic acid + Glycerol (rxn51962)
- a 2-acylglycerol + a 1,2-diacyl-sn-glycero-3-phosphocholine <=> a 1,2-diacylglycerol + a monoacyl-sn-glycero-3-phosphocholine (rxn51974)
- Palmitoyl-CoA + a 2-acylglycerol <=> CoA + a 1-hexadecanoyl-2-acylglycerol (rxn55787)